hsa-miR-548s
Homo sapiens, miRTarBase

Content: experimentally tested microRNA to target interactions; genes are those of the organism named

Weak evidence from HITS-CLIP, PMID 19536157 (16):
C19orf47 COQ7 CPM ELOVL7 GRAP2 HIF1AN KNSTRN MOB3A NDUFAF3 PLEKHO2 RRP8 SPA17 TIGAR WWC1 YTHDC1 ZNF669

Weak evidence from HITS-CLIP, PMID 23313552 (95):
- KLHL26 (kelch like family member 26)
- CACUL1 (CDK2 associated cullin domain 1)
- CRCP (CGRP receptor component)
- GGA2 (golgi associated, gamma adaptin ear containing, ARF binding protein 2)
- CBS (cystathionine beta-synthase)
- RSBN1 (round spermatid basic protein 1)
- EMC10 (ER membrane protein complex subunit 10)
- NUDT7 (nudix hydrolase 7)
- PURB (purine rich element binding protein B)
- KIF5B (kinesin family member 5B)
- AKAP6 (A-kinase anchoring protein 6)
- SCO1 (synthesis of cytochrome C oxidase 1)
- PAPOLG (poly(A) polymerase gamma)
- QPCTL (glutaminyl-peptide cyclotransferase like)
- PLAAT3 (phospholipase A and acyltransferase 3)
- CYP27C1 (cytochrome P450 family 27 subfamily C member 1)
- PANK1 (pantothenate kinase 1)
- PDXK (pyridoxal kinase)
- PER2 (period circadian regulator 2)
- PCSK6 (proprotein convertase subtilisin/kexin type 6)
- DNAJC28 (DnaJ heat shock protein family (Hsp40) member C28)
- GPR157 (G protein-coupled receptor 157)
- NIP7 (nucleolar pre-rRNA processing protein NIP7)
- AHCY (adenosylhomocysteinase)
- BACH1 (BTB domain and CNC homolog 1)
- CARD8 (caspase recruitment domain family member 8)
- MRPL12 (mitochondrial ribosomal protein L12)
- PCDHB11 (protocadherin beta 11)
- RBM23 (RNA binding motif protein 23)
- LYRM4 (LYR motif containing 4)
- DCUN1D5 (defective in cullin neddylation 1 domain containing 5)
- LHX4 (LIM homeobox 4)
- TNRC6B (trinucleotide repeat containing adaptor 6B)
- GLP2R (glucagon like peptide 2 receptor)
- PNPO (pyridoxamine 5'-phosphate oxidase)
- FKBP14 (FKBP prolyl isomerase 14)
- KLF2 (KLF transcription factor 2)
- MOB1B (MOB kinase activator 1B)
- TRIM45 (tripartite motif containing 45)
- TYRO3 (TYRO3 protein tyrosine kinase)
- FOSL2 (FOS like 2, AP-1 transcription factor subunit)
- CORO7 (coronin 7)
- ABHD18 (abhydrolase domain containing 18)
- MYO10 (myosin X)
- CACNG8 (calcium voltage-gated channel auxiliary subunit gamma 8)
- SCAMP4 (secretory carrier membrane protein 4)
- TBC1D15 (TBC1 domain family member 15)
- MAGI3 (membrane associated guanylate kinase, WW and PDZ domain containing 3)
- C1GALT1 (core 1 synthase, glycoprotein-N-acetylgalactosamine 3-beta-galactosyltransferase 1)
- ZNF460 (zinc finger protein 460)
- ORAI2 (ORAI calcium release-activated calcium modulator 2)
- NEK4 (NIMA related kinase 4)
- GGCX (gamma-glutamyl carboxylase)
- DIPK2B (divergent protein kinase domain 2B)
- SMU1 (SMU1 DNA replication regulator and spliceosomal factor)
- SGPL1 (sphingosine-1-phosphate lyase 1)
- ENAH (ENAH actin regulator)
- SLC11A2 (solute carrier family 11 member 2)
- ZNF528 (zinc finger protein 528)
- STEEP1 (STING1 ER exit protein 1)
- TOR1AIP2 (torsin 1A interacting protein 2)
- TMEM127 (transmembrane protein 127)
- MAP4K2 (mitogen-activated protein kinase kinase kinase kinase 2)
- NOA1 (nitric oxide associated 1)
- LUZP2 (leucine zipper protein 2)
- WDR13 (WD repeat domain 13)
- ZNF652 (zinc finger protein 652)
- SLC10A6 (solute carrier family 10 member 6)
- MDM2 (MDM2 proto-oncogene)
- KBTBD6 (kelch repeat and BTB domain containing 6)
- FYTTD1 (forty-two-three domain containing 1)
- GLUL (glutamate-ammonia ligase)
- OTUD7B (OTU deubiquitinase 7B)
- TCTN2 (tectonic family member 2)
- ERCC1 (ERCC excision repair 1, endonuclease non-catalytic subunit)
- IYD (iodotyrosine deiodinase)
- CRNKL1 (crooked neck pre-mRNA splicing factor 1)
- IFNLR1 (interferon lambda receptor 1)
- UBE2B (ubiquitin conjugating enzyme E2 B)
- ZNF264 (zinc finger protein 264)
- ZNF70 (zinc finger protein 70)
- PM20D2 (peptidase M20 domain containing 2)
- SUSD1 (sushi domain containing 1)
- TIPIN (TIMELESS interacting protein)
- CCDC90B (coiled-coil domain containing 90B)
- APOC3 (apolipoprotein C3)
- PGPEP1 (pyroglutamyl-peptidase I)
- RBM28 (RNA binding motif protein 28)
- PHAX (phosphorylated adaptor for RNA export)
- MRO (maestro)
- ZNF329 (zinc finger protein 329)
- STARD7 (StAR related lipid transfer domain containing 7)
- ACOT13 (acyl-CoA thioesterase 13)
- ORC6 (origin recognition complex subunit 6)
- MRPS30 (mitochondrial ribosomal protein S30)

Weak evidence from HITS-CLIP, PMID 23824327 (129):
SPPL3, C6orf89, BORCS7, CCN6, HARBI1, FGFR1OP2, ITGA1, GATAD1, UTP6, ATXN3, VN1R1, SFT2D2, AR, RAB3C, CARHSP1, TAFAZZIN, PTGES3L, TRIM65, BLOC1S6, PABPC1L2A, PDF, KIF1B, MYO6, SMCR8, EEF1E1,
ATP1A2, GTF2F1, WDR91, RBBP4, TOMM40, SAMD15, GAN, CHMP1B, TTC28, HASPIN, FFAR4, GINM1, C1S, PDE12, NUP62, GPKOW, LZIC, CYCS, PAPLN, TIRAP, MAVS, PDLIM3, TSPYL1, RHOBTB3, HAUS2,
LRIG1, PREX2, NOL9, LMOD3, NT5DC3, C22orf39, BCL2L15, ATP1B4, PRR13, UQCRB, ACOX1, RSBN1L, PHF20, TSPAN14, TMEM59, GMEB1, GREB1, DENR, TRMT10C, ABRACL, FANCF, SLC25A2, YME1L1, CORO2A, WEE1,
POLR3A, MCUR1, SLC26A9, KLB, CWF19L1, XRCC2, SGTB, NPHP3, TMEM192, PCBD2, IFNAR1, NFKBID, LRPAP1, SLCO5A1, EMC3, NEK8, APOL2, TTPAL, SHE, PRR11, EIF4E, RAD51, FAM153B, FPR1, SGSM1,
MIOX, ZNF273, ZNF573, ANAPC7, VPS8, PTK6, OSTF1, SYT11, HYCC2, DENND6A, GPR156, DDX19B, SYT2, ZNF891, ZNF285, CDKL1, GLTP, CXCR2, BLOC1S5, ZMIZ2, RABGAP1L, PARP2, YIPF4, SFR1, EMP2,
LIPG, ABL2, MYADM, KIAA0586

Weak evidence from HITS-CLIP, PMID 24906430 (1):
ABCF3

Weak evidence from HITS-CLIP, PMID 27418678 (3):
ATAD3C, RPL14, SSTR2

Weak evidence from PAR-CLIP, HITS-CLIP, PMID 21572407 (1):
SPRY1

Weak evidence from PAR-CLIP, PMID 20371350 (8):
GOLGA7B HMGCS1 NCMAP RPP14 SKI SOX4 STAT2 U2AF2

Weak evidence from PAR-CLIP, PMID 21572407 (5):
DNAJC10, ZNF678, BTG2, HOXA10, MED21

Weak evidence from PAR-CLIP, PMID 22012620 (7):
CEP57L1, CLCC1, GPRIN2, MRM3, NLN, TM4SF5, TXNIP

Weak evidence from PAR-CLIP, PMID 22100165 (14):
- HLF (HLF transcription factor, PAR bZIP family member)
- SOX5 (SRY-box transcription factor 5)
- TBCEL (tubulin folding cofactor E like)
- VLDLR (very low density lipoprotein receptor)
- ZNF646 (zinc finger protein 646)
- MAPT (microtubule associated protein tau)
- KLHDC10 (kelch domain containing 10)
- TBC1D12 (TBC1 domain family member 12)
- PLEKHA2 (pleckstrin homology domain containing A2)
- GABRB2 (gamma-aminobutyric acid type A receptor subunit beta2)
- ACP3 (acid phosphatase 3)
- DENND5B (DENN domain containing 5B)
- SIDT2 (SID1 transmembrane family member 2)
- POLR1B (RNA polymerase I subunit B)

Weak evidence from PAR-CLIP, PMID 22291592 (9):
- SLC16A10 (solute carrier family 16 member 10)
- RTKN (rhotekin)
- GPRC5B (G protein-coupled receptor class C group 5 member B)
- RGMA (repulsive guidance molecule BMP co-receptor a)
- PRDM15 (PR/SET domain 15)
- TNPO2 (transportin 2)
- MAP1LC3B (microtubule associated protein 1 light chain 3 beta)
- GPAM (glycerol-3-phosphate acyltransferase, mitochondrial)
- ELAVL1 (ELAV like RNA binding protein 1)

Weak evidence from PAR-CLIP, PMID 23446348 (50):
- EBNA1BP2 (EBNA1 binding protein 2)
- PEX26 (peroxisomal biogenesis factor 26)
- RYK (receptor like tyrosine kinase)
- SLC38A7 (solute carrier family 38 member 7)
- FBXL13 (F-box and leucine rich repeat protein 13)
- CSNK1E (casein kinase 1 epsilon)
- URGCP (upregulator of cell proliferation)
- DNASE2 (deoxyribonuclease 2, lysosomal)
- TRMO (tRNA methyltransferase O)
- HACD4 (3-hydroxyacyl-CoA dehydratase 4)
- GLA (galactosidase alpha)
- OTUD6A (OTU deubiquitinase 6A)
- ALG1 (ALG1 chitobiosyldiphosphodolichol beta-mannosyltransferase)
- AGTPBP1 (ATP/GTP binding carboxypeptidase 1)
- ZKSCAN4 (zinc finger with KRAB and SCAN domains 4)
- S1PR2 (sphingosine-1-phosphate receptor 2)
- ZNF665 (zinc finger protein 665)
- ATCAY (ATCAY kinesin light chain interacting caytaxin)
- SPTLC2 (serine palmitoyltransferase long chain base subunit 2)
- ABCA6 (ATP binding cassette subfamily A member 6)
- TRMT10B (tRNA methyltransferase 10B)
- TIMELESS (timeless circadian regulator)
- SNX22 (sorting nexin 22)
- DBT (dihydrolipoamide branched chain transacylase E2)
- EMC7 (ER membrane protein complex subunit 7)
- BCKDK (branched chain keto acid dehydrogenase kinase)
- RBM4B (RNA binding motif protein 4B)
- KPNA4 (karyopherin subunit alpha 4)
- TMT1A (thiol methyltransferase 1A)
- TXNL1 (thioredoxin like 1)
- TSLIG2 (tRNA splicing ligase complex subunit 2)
- ZNF345 (zinc finger protein 345)
- PTGR2 (prostaglandin reductase 2)
- PRKN (parkin RBR E3 ubiquitin protein ligase)
- GMPS (guanosine monophosphate synthase)
- SLC4A1 (solute carrier family 4 member 1 (Diego blood group))
- FHL2 (four and a half LIM domains 2)
- RDH11 (retinol dehydrogenase 11)
- MSRB1 (methionine sulfoxide reductase B1)
- THAP1 (THAP domain containing 1)
- DMXL1 (Dmx like 1)
- DEGS1 (delta 4-desaturase, sphingolipid 1)
- TMEM154 (transmembrane protein 154)
- ZNF584 (zinc finger protein 584)
- SESTD1 (SEC14 and spectrin domain containing 1)
- CHAF1B (chromatin assembly factor 1 subunit B)
- MANEAL (mannosidase endo-alpha like)
- CD84 (CD84 molecule)
- QSOX1 (quiescin sulfhydryl oxidase 1)
- USP9X (ubiquitin specific peptidase 9 X-linked)

Weak evidence from PAR-CLIP, PMID 23592263 (21):
- AGXT (alanine--glyoxylate aminotransferase)
- C5orf22 (chromosome 5 open reading frame 22)
- CNBP (CCHC-type zinc finger nucleic acid binding protein)
- DDN (dendrin)
- EPHA2 (EPH receptor A2)
- FLYWCH2 (FLYWCH family member 2)
- HEXA (hexosaminidase subunit alpha)
- LAMTOR3 (late endosomal/lysosomal adaptor, MAPK and MTOR activator 3)
- MAG (myelin associated glycoprotein)
- MAPK8 (mitogen-activated protein kinase 8)
- MAPKAPK5 (MAPK activated protein kinase 5)
- MSMO1 (methylsterol monooxygenase 1)
- PHF13 (PHD finger protein 13)
- PHLDA2 (pleckstrin homology like domain family A member 2)
- RPL22L1 (ribosomal protein L22 like 1)
- SACK1G (scaffolding CK1 anchoring protein G)
- SIRAL2 (SIR2 antiphage like 2)
- TMPPE (transmembrane protein with metallophosphoesterase domain)
- ZNF101 (zinc finger protein 101)
- ZNF610 (zinc finger protein 610)
- ZNF618 (zinc finger protein 618)

Weak evidence from PAR-CLIP, PMID 23708386 (4):
ADAMTS8, GDF11, IFFO2, RASL10B

Weak evidence from PAR-CLIP, PMID 24398324 (3):
DCTN5 ZBTB4 ZMAT3

Weak evidence from PAR-CLIP, PMID 26701625 (8):
- CLDN4 (claudin 4)
- GATM (glycine amidinotransferase)
- GNB1L (G protein subunit beta 1 like)
- MRPS18A (mitochondrial ribosomal protein S18A)
- NCLN (nicalin)
- SLC7A5 (solute carrier family 7 member 5)
- SUSD6 (sushi domain containing 6)
- USP22 (ubiquitin specific peptidase 22)

Weak evidence from PAR-CLIP, PMID 27292025 (53):
- ESCO1 (establishment of sister chromatid cohesion N-acetyltransferase 1)
- ATP6V0A2 (ATPase H+ transporting V0 subunit a2)
- INAFM1 (InaF motif containing 1)
- CFAP97D1 (CFAP97 domain containing 1)
- APOL6 (apolipoprotein L6)
- EPCIP-AS1 (EPCIP antisense RNA 1)
- NLRC3 (NLR family CARD domain containing 3)
- COLGALT1 (collagen beta(1-O)galactosyltransferase 1)
- ISY1 (ISY1 spliceosome associated protein)
- NUP155 (nucleoporin 155)
- ZNF549 (zinc finger protein 549)
- PTPRB (protein tyrosine phosphatase receptor type B)
- PROSER2 (proline and serine rich 2)
- ADA2 (adenosine deaminase 2)
- CCNT1 (cyclin T1)
- LHPP (phospholysine phosphohistidine inorganic pyrophosphate phosphatase)
- FOXRED2 (FAD dependent oxidoreductase domain containing 2)
- ATP5MC3 (ATP synthase membrane subunit c locus 3)
- POLI (DNA polymerase iota)
- PRECSIT (p53 regulated carcinoma associated Stat3 activating long intergenic non-protein coding transcript)
- BSND (barttin CLCNK type accessory subunit beta)
- TPM3 (tropomyosin 3)
- PTCD2 (pentatricopeptide repeat domain 2)
- PADI4 (peptidyl arginine deiminase 4)
- OTULIN (OTU deubiquitinase with linear linkage specificity)
- CD180 (CD180 molecule)
- CENPA (centromere protein A)
- ARHGAP29 (Rho GTPase activating protein 29)
- PDK3 (pyruvate dehydrogenase kinase 3)
- DPPA4 (developmental pluripotency associated 4)
- RGS9BP (regulator of G protein signaling 9 binding protein)
- WDR76 (WD repeat domain 76)
- SLC48A1 (solute carrier family 48 member 1)
- C1GALT1C1 (C1GALT1 specific chaperone 1)
- SP140L (SP140 like nuclear body protein)
- CTH (cystathionine gamma-lyase)
- SNIP1 (Smad nuclear interacting protein 1)
- KDELR1 (KDEL endoplasmic reticulum protein retention receptor 1)
- ORC2 (origin recognition complex subunit 2)
- SLFN12L (schlafen family member 12 like)
- FKBP5 (FKBP prolyl isomerase 5)
- GSR (glutathione-disulfide reductase)
- ELAPOR1 (endosome-lysosome associated apoptosis and autophagy regulator 1)
- ZNF660 (zinc finger protein 660)
- ZKSCAN7 (zinc finger with KRAB and SCAN domains 7)
- ZNF699 (zinc finger protein 699)
- FBXL3 (F-box and leucine rich repeat protein 3)
- ZBTB8A (zinc finger and BTB domain containing 8A)
- CD300LG (CD300 molecule like family member g)
- GRSF1 (G-rich RNA sequence binding factor 1)
- HOGA1 (4-hydroxy-2-oxoglutarate aldolase 1)
- CD3D (CD3 delta subunit of T-cell receptor complex)
- MED29 (mediator complex subunit 29)
